Pathway: UMP biosynthesis via de novo pathway
Organism: Coxiella burnetii (strain RSA 331 / Henzerling II)

Class: Pyrimidine metabolism

Sub-pathway: (S)-dihydroorotate from bicarbonate
Step 2 of 3: Aspartate carbamoyltransferase catalytic subunit, gene pyrB (COXBURSA331_A2221), UniProt A9NBU3, EC 2.1.3.2
  carbamoyl phosphate + L-aspartate = N-carbamoyl-L-aspartate + phosphate + H(+) [RHEA:20013]
  Function: Catalyzes the condensation of carbamoyl phosphate and aspartate to form carbamoyl aspartate and inorganic phosphate, the committed step in the de novo pyrimidine nucleotide biosynthesis pathway.
  Evidence for the pathway: by sequence model
Step 3 of 3: Dihydroorotase, gene pyrC (COXBURSA331_A1891), UniProt A9NA67, EC 3.5.2.3
  (S)-dihydroorotate + H2O = N-carbamoyl-L-aspartate + H(+) [RHEA:24296]
  Cofactors: Zn(2+)
  Evidence for the pathway: by sequence model

Sub-pathway: orotate from (S)-dihydroorotate (quinone route)
Step 1 of 1: Dihydroorotate dehydrogenase (quinone), gene pyrD (COXBURSA331_A0969), UniProt A9NCV1, EC 1.3.5.2
  (S)-dihydroorotate + a quinone = orotate + a quinol [RHEA:30187]
  Cofactors: FMN
  Location: Cell membrane; Peripheral membrane protein
  Evidence for the pathway: by sequence model

Sub-pathway: UMP from orotate
Step 2 of 2: Orotidine 5'-phosphate decarboxylase, gene pyrF (COXBURSA331_A0645), UniProt A9NC23, EC 4.1.1.23
  orotidine 5'-phosphate + H(+) = UMP + CO2 [RHEA:11596]
  Function: Catalyzes the decarboxylation of orotidine 5'-monophosphate (OMP) to uridine 5'-monophosphate (UMP).
  Evidence for the pathway: by sequence model
